benzoyl chloride
Homo sapiens, Comparative Toxicogenomics Database, MeSH C013409

Benzoyl chloride results in increased expression of protein:
- CD86 (PMID 19665512)
